Reaction: (R)-carnitine [side 1] + (6Z,9Z,12Z)-octadecatrienoate [side 2] = (R)-carnitine [side 2] + (6Z,9Z,12Z)-octadecatrienoate [side 1]
Mass and charge balanced. Transport between compartments.

The same reaction in each source database:
- BiGG: Gamma-linolenic acid [cytosol] + L-Carnitine [endoplasmic reticulum] = L-Carnitine [cytosol] + Gamma-linolenic acid [endoplasmic reticulum]

Names: Utilized transport

Source identifiers: BiGG r2512
MetaNetX MNXR106322
